Candidate Homo sapiens genes, from OCR of the figure and alias matching: PC, PGS1, ACO2, MT-RNR2, RNR2, RNR3, RNR4, IDH1

Caption: Overview of metabolic genes regulated by the Met TFs. Key metabolic genes whose expression depends on Met31p/Met32p (green), Cbf1p (blue), or both (red) are highlighted in color. Putatively direct targets (which contain a TBFM and are expressed significantly differently from the met6Δ control) are surrounded by a black border, whereas indirect targets (no TFBM) are surrounded by a yellow border.
Paper: Combinatorial control of diverse metabolic and physiological functions by transcriptional regulators of the yeast sulfur assimilation pathway. Allegra A. Petti, et al. Mol Biol Cell. 2012 Aug 1;23(15):3008-3024. PMC3408426, FIGURE 10:
Pathway figure: Metabolic genes regulated by the Met TFs
